PVT1
Organism: Homo sapiens
Type: Gene Ontology causal activity model
Gene products: URS00026A27F2_9606

Activities:
1. transcription coactivator activity, enabled by URS00026A27F2_9606 [physical interaction: PMID 40505346]
   occurs in: nucleus [PMID 40505346]
   part of: positive regulation of transcription by RNA polymerase II [PMID 40505346]

2. activity of URS00026A27F2_9606 [expression pattern: PMID 40505346]
   is causally upstream of cuproptosis [expression pattern: PMID 40505346]